Organism: Homo sapiens
Source: CSPA, flag

Members (996):
A2M, ABCA7, ABCA8, ABCB1, ABCC1, ABI3BP, ACE, ACHE, ACKR3, ACP2, ACTN1, ACVR1, ACVR2A, ACVR2B, ADAM10, ADAM12, ADAM15, ADAM17, ADAM19, ADAM22, ADAM8, ADAM9, ADAMTS15, ADAMTSL4, ADGRA2, ADGRA3, ADGRE2, ADGRE3, ADGRE5, ADGRF1, ADGRF5, ADGRG1, ADGRG2, ADGRG6, ADGRL2, ADGRL4, ADORA1, ADRA2A, ADRA2C, ADRB2, AEBP1, AGRN, AGTR1, AGTR2, AHSG, ALCAM, ALPL, ALPP, AMBP, AMIGO1
AMIGO2, ANGPT1, ANGPTL1, ANGPTL2, ANGPTL4, ANO5, ANO6, ANO9, ANPEP, ANTXR1, APCDD1, APLNR, APLP1, APLP2, APOB, APOD, APOH, AREG, ARSF, ASIC1, ASPN, ATP1A1, ATP1A3, ATP1B1, ATP1B2, ATP1B3, ATP6AP1, ATP6V0A2, ATRAID, ATRN, AXL, BACE1, BCAM, BCAN, BCHE, BDNF, BGN, BMP1, BMPR2, BSG, BST1, BST2, BTD, BTLA, BTN2A1, BTN3A3, C11orf24, C1QTNF2, C1orf159, C3
C4A, C4BPA, C4BPB, C6orf120, CA12, CACHD1, CACNA2D1, CACNA2D2, CADM1, CADM2, CADM3, CADM4, CALCRL, CALR, CALU, CANX, CAPNS1, CASD1, CCDC126, CCDC80, CCR4, CCR7, CD101, CD109, CD14, CD160, CD163, CD164, CD180, CD19, CD1B, CD1C, CD1D, CD2, CD200, CD200R1, CD22, CD226, CD244, CD27, CD274, CD276, CD28, CD302, CD33, CD34, CD3D, CD3G, CD4, CD40
CD40LG, CD44, CD46, CD47, CD48, CD5, CD55, CD58, CD59, CD6, CD63, CD68, CD7, CD74, CD79A, CD79B, CD80, CD83, CD84, CD86, CD96, CDCP1, CDH1, CDH10, CDH11, CDH13, CDH15, CDH17, CDH19, CDH2, CDH3, CDH4, CDH5, CDH6, CDH8, CDH9, CDON, CDSN, CEACAM1, CEACAM6, CEACAM8, CELSR1, CELSR2, CELSR3, CFH, CGN, CHGA, CHL1, CHRNA3, CLCA2
CLDN12, CLEC12A, CLEC14A, CLEC2D, CLEC5A, CLMP, CLU, CMKLR1, CNNM2, CNNM3, CNNM4, CNR2, CNTFR, CNTN1, CNTN3, CNTNAP1, CNTNAP2, COL11A1, COL12A1, COL14A1, COL1A1, COL1A2, COL26A1, COL2A1, COL3A1, COL5A1, COL5A2, COL5A3, COL6A1, COL6A2, COL6A3, COL6A5, COL6A6, COL7A1, CP, CPD, CPM, CPQ, CPZ, CR1, CR2, CRB2, CREG1, CRELD2, CRIM1, CRLF1, CRLF2, CRTAP, CSF1, CSF2RA
CSF2RB, CSPG4, CSPG5, CTSD, CXADR, CXCL16, CXCR1, CXCR3, CXCR5, CYBB, CYSLTR1, CYTH1, DAG1, DCBLD1, DCBLD2, DCHS1, DCN, DCT, DDR2, DGCR2, DKK3, DMXL2, DNER, DPEP1, DPP4, DPP7, DSC2, DSG2, DYNC2H1, ECE1, EDNRA, EFEMP1, EFNA1, EFNA4, EFNA5, EFNB1, EFNB2, EFNB3, EGFR, ELAPOR2, ELFN1, ELFN2, EMB, EMC1, EMILIN1, EMILIN2, ENG, ENO1, ENPP1, ENPP3
ENPP4, EPCAM, EPDR1, EPHA1, EPHA2, EPHA3, EPHA4, EPHA5, EPHB1, EPHB2, EPHB3, EPHB4, ERBB2, ERBB3, ESAM, EVI2A, EXTL2, F11R, F13A1, F2, F2R, F2RL3, F3, F5, FAM171A1, FAM171A2, FAM174A, FAM174B, FAP, FAS, FAT1, FAT3, FAT4, FBLN2, FBN1, FBN2, FCAR, FCER2, FCGR1A, FCGR2A, FCGR2B, FCGR3A, FCGR3B, FCGRT, FCRL2, FCRL3, FCRL5, FCRL6, FGA, FGB
FGFR1, FGFR2, FGFR3, FGFR4, FGFRL1, FGL2, FKRP, FLRT1, FLRT2, FLT1, FLT3, FLT4, FN1, FNDC5, FOLR1, FRAS1, FREM2, FSTL1, FZD4, GABRA2, GABRB3, GALNT1, GDF15, GFRA1, GFRA2, GLG1, GLMP, GNPTG, GP5, GPC1, GPC4, GPC5, GPI, GPM6B, GPNMB, GPR107, GPR132, GPR174, GPR176, GPR39, GPR65, GPRC5A, GREM1, GRIA2, GRID1, GRIK3, GRN, HEG1, HEPACAM, HEPACAM2
HFE, HHIP, HHLA2, HLA-A, HLA-B, HLA-C, HLA-DPA1, HLA-DPB1, HLA-DQA1, HLA-DQA2, HLA-DQB1, HLA-DQB2, HLA-DRA, HLA-DRB1, HLA-DRB3, HLA-DRB4, HLA-DRB5, HLA-E, HLA-F, HMCN1, HNRNPK, HP, HPX, HSPG2, HTR1D, HTR2B, HYAL2, ICAM1, ICAM2, ICAM3, ICAM5, ICOSLG, IFI30, IFNAR1, IFNAR2, IFNGR1, IGDCC4, IGF1R, IGF2R, IGFBP3, IGHG1, IGHG2, IGHG4, IGHM, IGLON5, IGSF1, IGSF3, IGSF8, IL10RA, IL10RB
IL13RA1, IL13RA2, IL17D, IL17RA, IL17RB, IL17RD, IL18R1, IL1R1, IL1R2, IL1RAP, IL1RL2, IL27RA, IL2RA, IL2RB, IL2RG, IL3RA, IL4R, IL5RA, IL6ST, IL7R, INHBE, INSR, ISLR, ITFG1, ITGA1, ITGA10, ITGA11, ITGA2, ITGA2B, ITGA3, ITGA4, ITGA5, ITGA6, ITGA7, ITGA8, ITGA9, ITGAE, ITGAL, ITGAM, ITGAV, ITGAX, ITGB1, ITGB2, ITGB3, ITGB4, ITGB5, ITGB6, ITGB7, ITGB8, ITIH2
ITM2B, ITPRIP, JAG1, JAG2, JAM2, JAM3, JAML, KCNA3, KIR2DL3, KIR2DL5A, KIR2DS1, KIR2DS4, KIR3DL1, KIRREL1, KIT, KITLG, KLRG1, KNG1, KRT1, L1CAM, LAIR1, LAMA1, LAMA2, LAMA3, LAMA4, LAMA5, LAMB1, LAMB2, LAMB3, LAMC1, LAMC2, LAMP1, LAMP2, LAMP3, LDLR, LEPR, LGALS3BP, LIFR, LILRA1, LILRA5, LILRB1, LIPG, LMAN2, LMAN2L, LNPEP, LOX, LOXL4, LPAR5, LRFN1, LRP1
LRP10, LRP11, LRP12, LRP1B, LRP2, LRP4, LRP5, LRRC15, LRRC25, LRRC32, LRRC4B, LRRN1, LRRN4CL, LSAMP, LTB4R, LTBP1, LTBP3, LTBR, LTF, LUM, LY6K, LY75, LY9, LYPD3, M6PR, MAN2B2, MCAM, MCOLN1, MDGA1, MEGF8, MELTF, MERTK, MET, MFAP3, MFAP3L, MFAP4, MFAP5, MFGE8, MFSD4B, MIA3, MICA, MICB, MILR1, MME, MMGT1, MMP13, MMRN1, MOXD1, MPIG6B, MPZ
MPZL1, MPZL2, MR1, MRC1, MRC2, MRGPRF, MS4A1, MSLN, MST1R, MUC16, MUC4, MXRA5, MXRA8, MYOF, NAGPA, NCAM1, NCAM2, NCLN, NCR3, NCR3LG1, NCSTN, NECTIN1, NECTIN2, NECTIN3, NEGR1, NELL1, NEO1, NEU1, NFASC, NID2, NLGN1, NLGN2, NLGN4X, NMUR1, NOMO3, NOTCH1, NOTCH2, NPC1, NPR1, NPR2, NPR3, NPTN, NPTX2, NPY1R, NRCAM, NRP1, NRP2, NT5E, NTM, NTN3
NTNG1, NTRK1, NTRK2, NTRK3, NTSR1, NUP210, NXPH4, OGN, OLFM1, OLFML2A, OLFML2B, OLFML3, OLR1, OPCML, ORM1, OSCAR, OSMR, OSTM1, P2RX7, P2RY10, P2RY11, P2RY8, P3H1, PANX1, PARM1, PCDH1, PCDH15, PCDH17, PCDH18, PCDH19, PCDH20, PCDH7, PCDH9, PCDHA10, PCDHA11, PCDHA6, PCDHGA12, PCDHGA8, PCDHGA9, PCDHGB1, PCDHGB4, PCDHGB5, PCDHGB7, PCDHGC3, PCDHGC5, PDCD1, PDCD1LG2, PDGFRA, PDGFRB, PEAR1
PECAM1, PGAP6, PI16, PIEZO1, PIGT, PILRA, PKHD1L1, PLA2G3, PLA2R1, PLAT, PLAU, PLAUR, PLBD1, PLPP1, PLPP3, PLTP, PLVAP, PLXDC1, PLXNA1, PLXNA2, PLXNA3, PLXNA4, PLXNB1, PLXNB2, PLXNB3, PLXNC1, PLXND1, PMEL, PMEPA1, PODXL, PODXL2, PON1, POPDC1, POSTN, PRELP, PRF1, PRG2, PRNP, PROCR, PROM1, PROM2, PRSS23, PRSS35, PTAFR, PTGDR2, PTGER2, PTGER3, PTGFRN, PTGIR, PTK7
PTPRA, PTPRB, PTPRC, PTPRD, PTPRF, PTPRG, PTPRJ, PTPRK, PTPRM, PTPRQ, PTPRS, PTPRZ1, PTTG1IP, PVR, PXDN, QSOX1, QSOX2, RAB5C, RAET1G, RAMP3, RECK, RELL1, RET, RHBDF2, RNF13, RNF130, RNF149, ROBO1, ROR1, ROR2, RPN1, RPN2, RTN4R, RYK, S1PR1, S1PR2, S1PR3, S1PR4, S1PR5, SCARA5, SCARB1, SCARF2, SCN2B, SCN4B, SCNN1D, SDK1, SDK2, SEL1L, SELL, SELP
SELPLG, SEMA3A, SEMA3C, SEMA4A, SEMA4B, SEMA4C, SEMA4D, SEMA4F, SEMA4G, SEMA5A, SEMA6B, SEMA7A, SERPINA1, SERPINA3, SERPINB2, SERPINE2, SERPINF1, SERPING1, SERPINI1, SEZ6L2, SGCB, SGCD, SGCE, SGCZ, SIDT2, SIGLEC1, SIGLEC10, SIGLEC12, SIGLEC5, SIGLEC6, SIGLEC7, SIGLEC9, SIRPA, SIRPB1, SIRPG, SLAMF1, SLAMF6, SLAMF7, SLC12A6, SLC12A7, SLC12A9, SLC14A1, SLC22A16, SLC23A2, SLC26A5, SLC29A1, SLC29A2, SLC29A4, SLC2A1, SLC2A4
SLC38A1, SLC39A10, SLC39A14, SLC39A6, SLC3A2, SLC44A1, SLC46A1, SLC4A7, SLC6A6, SLC7A5, SLC8A1, SLC8B1, SLC9A1, SLCO2A1, SLCO3A1, SLCO4A1, SLCO4C1, SLIT2, SLIT3, SLITRK2, SLITRK3, SLITRK4, SLITRK6, SMO, SMPDL3B, SORCS1, SORCS2, SORL1, SORT1, SPPL2A, SPPL2B, SPRING1, SSR1, SSR2, ST3GAL1, ST3GAL4, STAB1, STEAP4, STIM1, STS, SUCNR1, SUCO, SUSD1, SUSD2, SUSD5, SV2A, TACSTD2, TBXA2R, TCTN2, TEK
TENM1, TENM2, TF, TFPI, TFPI2, TFRC, TGFB1, TGFBR2, TGFBR3, THBD, THSD1, THSD4, THSD7A, THY1, TIE1, TIGIT, TIMP1, TLL1, TLL2, TLR1, TLR2, TLR3, TLR4, TLR9, TM2D1, TM2D3, TM9SF1, TM9SF3, TMCO3, TMED4, TMED7, TMED9, TMEFF1, TMEM131L, TMEM132A, TMEM132E, TMEM231, TMEM25, TMEM87A, TMEM87B, TMEM9, TMIGD2, TMPRSS5, TMX3, TMX4, TNC, TNFRSF11A, TNFRSF11B, TNFRSF14, TNFRSF17
TNFRSF1A, TNFRSF21, TNFRSF25, TNFRSF8, TNFRSF9, TNFSF18, TNXB, TPBG, TRHR, TRIL, TRPV2, TSHR, TTYH2, TTYH3, TXNDC15, TYR, TYRO3, TYRP1, UGT1A9, UGT8, ULBP2, ULBP3, UNC5A, UNC5B, UNC5C, VAMP5, VASN, VCAM1, VCAN, VDAC1, VEGFC, VIPR1, VNN1, VNN2, VSIG10, VSIR, VSTM1, VSTM4, VTN, VWF, WNT11, WNT5A, WNT5B, YBX1, ZDHHC5, ZP4

Category: uniprot cell surface